Operon: yolA to yolB operon
Species: Bacillus subtilis 168
Database: SubtiWiki

Genes in order:
1. yolA (BSU_21540): unknown
2. yolB (BSU_21530): unknown

Repressed by: abrB
